# glucosylglycerol 3-phosphatase
KEGG ortholog K05978
Symbol: stpA
EC: 3.1.3.69

[Functional classification]
  KEGG Orthology (KO) > Not Included in Pathway or Brite > Unclassified: metabolism > Enzymes with EC numbers
  Enzymes > 3. Hydrolases > 3.1  Acting on ester bonds > 3.1.3  Phosphoric-monoester hydrolases > 3.1.3.69  glucosylglycerol 3-phosphatase

[Genes in model organisms]
  Synechocystis sp. PCC 6803: stpA

[Cross-references]
  GO: 0050530

[References]
  Hagemann M et al. Characterization of a glucosylglycerol-phosphate-accumulating, salt-sensitive mutant of the cyanobacterium Synechocystis sp. strain PCC 6803. Arch Microbiol 166:83-91 (1996) PMID:8772170
